Curated chemical-gene interactions, Comparative Toxicogenomics Database
Organism: organism not stated

The compound results in decreased activity of protein:
- PRKCD (PMID 21633170)

Compound: Ser-Phe-Asn-Ser-Tyr-Glu-Leu-Gly-Glu-Ser-Leu (MeSH C477270)
